Reaction: (E)-2-benzylidenesuccinyl-CoA + 2 Reduced electron-transferring flavoprotein = 2 Electron-transferring flavoprotein + (R)-2-benzylsuccinyl-CoA
Not balanced or not checked.
Compounds:
- (E)-2-benzylidenesuccinyl-CoA (MNXM1371827; chebi:58519), C32H39N7O19P3S, charge -5, SMILES CC(C)(COP(=O)([O-])OP(=O)([O-])OC[C@H]1O[C@@H](N2C=NC3=C2N=CN=C3N)[C@H](O)[C@@H]1OP(=O)([O-])[O-])[C@@H](O)C(=O)NCCC(=O)NCCSC(=O)/C(=C/C1=CC=CC=C1)CC(=O)[O-]
- Reduced electron-transferring flavoprotein (MNXM162270; keggC:C04570)
- Electron-transferring flavoprotein (MNXM2228; keggC:C04253)
- (R)-2-benzylsuccinyl-CoA (MNXM733503; chebi:57253), C32H41N7O19P3S, charge -5, SMILES CC(C)(COP(=O)([O-])OP(=O)([O-])OC[C@H]1O[C@@H](N2C=NC3=C2N=CN=C3N)[C@H](O)[C@@H]1OP(=O)([O-])[O-])[C@@H](O)C(=O)NCCC(=O)NCCSC(=O)[C@@H](CC(=O)[O-])CC1=CC=CC=C1

The same reaction in each source database:
- KEGG: Benzylsuccinyl-CoA + 2 Electron-transferring flavoprotein <=> E-Phenylitaconyl-CoA + 2 Reduced electron-transferring flavoprotein
- ModelSEED: Benzylsuccinyl-CoA + 2 Electron-transferring flavoprotein = E-Phenylitaconyl-CoA + 2 Reduced electron-transferring flavoprotein

Names: (R)-benzylsuccinyl-CoA:electron transfer flavoprotein oxidoreductase; R05584; (R)-benzylsuccinyl-CoA dehydrogenase
EC numbers: 1.3.8.3 ((R)-benzylsuccinyl-CoA dehydrogenase); 1.3.99.21 (Transferred entry: 1.3.8.3)
Source identifiers: KEGG R05584, ModelSEED rxn06940
MetaNetX MNXR149253
